# Ednra, endothelin receptor type A (Rattus norvegicus)

Lipid-related gene in the LIPID MAPS Proteome Database (LMP012401). Gene ID 24326. UniProt P26684.

Synonyms: Eta; ET-A; ET-AR; Endor; RGD1559432;
Alternate names: endothelin-1 receptor; endothelin A receptor;
Map Location: 19q11
Summary: binds endothelin 1 and induces an increase in intracellular calcium [RGD, Feb 2006]
Function: Receptor for endothelin-1. Mediates its action by association with G proteins that activate a phosphatidylinositol- calcium second messenger system. The rank order of binding affinities for ET-A is: ET1 > ET2 >> ET3.
Similarity: Belongs to the G-protein coupled receptor 1 family. Endothelin receptor subfamily. EDNRA sub-subfamily
Subcellular Location: Cell membrane; Multi-pass membrane protein.
Subunit: Interacts with HDAC7 and KAT5
Tissue Specificity: Predominantly expressed in vascular smooth muscle cells of a variety of issues, bronchial smooth muscle cells, myocardium, and the pituitary gland.
KEGG pathways: Calcium signaling pathway; cAMP signaling pathway; cGMP-PKG signaling pathway; Neuroactive ligand-receptor interaction; Vascular smooth muscle contraction
Reactome pathways: Class A/1 (Rhodopsin-like receptors); G alpha (q) signalling events; Gastrin-CREB signalling pathway via PKC and MAPK; GPCR downstream signaling; GPCR ligand binding; Peptide ligand-binding receptors; Signaling by GPCR; Signal Transduction
GO function: endothelin receptor activity (IDA)
GO process: aging (IEP); artery smooth muscle contraction (IEA); cellular response to mechanical stimulus (IMP); endothelin receptor signaling pathway (IDA); enteric nervous system development (IEA); fibroblast proliferation (IMP); glomerular filtration (IMP); glucose transport (IEA); head development (IEA); heart development (IEA); histamine secretion (IMP); in utero embryonic development (IEA); maternal process involved in parturition (IEP); negative regulation of apoptotic process (IMP); negative regulation of cAMP biosynthetic process (IEA); neural crest cell development (IEA); patterning of blood vessels (IEA); penile erection (IMP); positive regulation of calcium ion transport (IMP); positive regulation of cell proliferation (IMP); positive regulation of cytosolic calcium ion concentration (IDA); positive regulation of cytosolic calcium ion concentration involved in phospholipase C-activating G-protein coupled signaling pathway (IMP); positive regulation of ERK1 and ERK2 cascade (IMP); positive regulation of inflammatory response (IMP); positive regulation of kidney development (IMP); positive regulation of neutrophil chemotaxis (IMP); positive regulation of odontogenesis (IMP); positive regulation of protein phosphorylation (IMP); positive regulation of release of sequestered calcium ion into cytosol (IMP); protein kinase C-activating G-protein coupled receptor signaling pathway (IMP); regulation of blood pressure (IEA); regulation of epithelial cell proliferation (IMP); respiratory gaseous exchange (IEA); response to hypoxia (IEA); response to lipopolysaccharide (IMP); response to morphine (IMP); response to organic cyclic compound (IEP); Rho protein signal transduction (IMP); sensory perception of pain (IMP); smooth muscle cell proliferation (IMP); vasoconstriction (IMP)
GO component: integral component of membrane (IEA); membrane (IDA); nuclear membrane (IDA); T-tubule (IDA)
Domains: Endothelin receptor A; Endothelin receptor family; G protein-coupled receptor, rhodopsin-like; GPCR, rhodopsin-like, 7TM